An enzyme

Reaction
  a 3beta-hydroxysteroid-4alpha-carboxylate + NAD+ = a 3-oxosteroid + CO2 + NADH

Reactions in KEGG
  3beta-Hydroxysteroid-4alpha-carboxylate + NAD+ <=> 3-Oxosteroid + NADH + CO2 + H+ (R12366)
  3beta-Hydroxy-4beta,14alpha-dimethyl-9beta,19-cyclo-5alpha-ergost-24(24(1))-en-4alpha-carboxylate + NAD+ <=> Cycloeucalenone + NADH + CO2 + H+ (R12371)
  3beta-Hydroxyergosta-7,24(24(1))-dien-4alpha-carboxylate + NAD+ <=> Episterone + NADH + CO2 + H+ (R12375)
  4alpha-Carboxy-stigmasta-7,24(24(1))-dien-3beta-ol + NAD+ <=> Avenastenone + NADH + CO2 + H+ (R12376)

Substrates
  3beta-hydroxysteroid-4alpha-carboxylate; NAD+

Products
  3-oxosteroid; CO2; NADH

Pathways
  Steroid biosynthesis (map00100)
  Metabolic pathways (map01100)
  Biosynthesis of secondary metabolites (map01110)

Name of this enzyme: plant 3beta-hydroxysteroid-4alpha-carboxylate 3-dehydrogenase (decarboxylating)
EC 1.1.1.418
Class: Oxidoreductases > Acting on the CH-OH group of donors > With NAD+ or NADP+ as acceptor
Systematic name: 3beta-hydroxysteroid-4alpha-carboxylate:NAD+ 3-oxidoreductase (decarboxylating)
Also called: 3beta-HSD/D1 (gene name); 3beta-HSD/D2 (gene name); 3beta-hydroxysteroid dehydrogenases/C-4 decarboxylase (ambiguous)

Comment
  The enzyme, found in plants, catalyses multiple reactions during plant sterol biosynthesis. Unlike the fungal/animal enzyme EC 1.1.1.170, 3beta-hydroxysteroid-4alpha-carboxylate 3-dehydrogenase (decarboxylating), the plant enzyme is specific for NAD+.

Orthologs
  plant 3beta-hydroxysteroid-4alpha-carboxylate 3-dehydrogenase (K23558): Arabidopsis 3BETAHSD/D1, 3BETAHSD/D2, AT2G43420

History
  EC 1.1.1.418 created 2019

References
  Rondet S et al. Identification, characterization, and partial purification of 4 alpha-carboxysterol-C3-dehydrogenase/ C4-decarboxylase from Zea mays. Arch Biochem Biophys 366:249-60 (1999) PMID:10356290
  Rahier A et al. Molecular and enzymatic characterizations of novel bifunctional 3beta-hydroxysteroid dehydrogenases/C-4 decarboxylases from Arabidopsis thaliana. J Biol Chem 281:27264-77 (2006) PMID:16835224
  Rahier A et al. Homology modeling and site-directed mutagenesis reveal catalytic key amino acids of 3beta-hydroxysteroid-dehydrogenase/C4-decarboxylase from Arabidopsis. Plant Physiol 149:1872-86 (2009) PMID:19218365
